Caption: CyTRANSFINDER software architecture. CyTRANSFINDER processes three inputs: (1) the source list of genes (SRL), (2) the destination list of genes (DGL), and (3) the STP pattern (STPP) to be reconstructed. Its fusion engine connects to several on-line repositories to collect regulatory information used to infer STPs connecting source and destination genes according to the selected STP pattern. The identified STPs are then purged to remove duplicated nodes and arcs and the result is returned to the user as a Cytoscape network or exported in the form of a tab separated text file
Paper: CyTRANSFINDER: a Cytoscape 3.3 plugin for three-component (TF, gene, miRNA) signal transduction pathway construction. Gianfranco Politano, et al. BMC Bioinformatics. 2016;17:157. PMC4826505, Fig. 2
Pathway figure: CyTRANSFINDER software architecture
